Pathway figure: Schematic showing synergistic effects of PI3K and HSP90 inhibitors
Paper: Synergistic Inhibition of PI3K and HSP90 Enhanced Antitumorigenic Efficacy in Adrenocortical Carcinoma. Prachi Mishra, et al. Res Sq. 2025 Nov 01;NA(NA). PMC12636729, F7

Caption: Activation of PI3K-AKT-mTOR pathway causes cell proliferation and epithelial-to-mesenchymal transition (EMT) phenotype in adrenocortical carcinoma (ACC) cells (left panel). The BGGT226/PIK75 targets the p110 of the alpha-subunit of PI3K molecule, whereas the STA9090 targets heat shock protein 90 (HSP90), synergistically inhibiting the phosphorylation of downstream molecules of PI3K pathway, suppressing the tumorigenic processes (cell proliferation and epithelial-to-mesenchymal phenotype) and simultaneously inducing apoptosis/ autophagy in ACC (right panel)
